A pathway in Homo sapiens.

Interactions:
- cGMP => GMP (catalysed by PDE6B:PDE6A complex; PMID 15224133)
- PtdIns(3,4,5)P3 -> PtdIns(3,4)P2 (catalysed by INPP5E; PMID 10764818, 10806194)
- PtdIns(3,4,5)P3 -> [Phosphoinositides metabolism]
- PtdIns(3,4)P2 -> [Phosphoinositides metabolism]
- RP2 binds UNC119:GTP:ARL3 complex (Binding of RP2 results in breaking of complex.; PMID 18376416)
- UNC119:GTP:ARL3 complex => GDP:ARL3 complex (PMID 18376416)
- UNC119:GTP:ARL3 complex => UNC119 (PMID 18376416)
- PDE6G -| PDE6B:PDE6A complex (PMID 15224133)
- NPHP3 binds UNC119:GTP:ARL3 complex
- NPHP3 -| DVL1 (PMID 18371931)
- NPHP3 binds CEP164 (PMID 22863007)
- DVL1 stimulates [Wnt]
- CEP164 is linked to CEP164 [nucleus]
- INVS -| DVL1 (PMID 18371931)
- ARL3 binds RHEB:PDE6D complex (Interaction was found in a M. musculus model.; Binding of ARL3 results in breaking of complex.; PMID 22002721)
- RHEB:PDE6D complex -> PDE6D (PMID 22002721)
- RHEB:PDE6D complex -> RHEB (PMID 22002721)
- RHEB stimulates MTOR (PMID 18413257)
- PtdIns(4,5)P2 -> [Phosphoinositides metabolism]
- PtdIns(4,5)P2 => PtdIns4P (catalysed by INPP5E; PMID 26305592)
- PtdIns4P -> [Phosphoinositides metabolism]
- PDE6D stimulates PDE6B:PDE6A complex (PMID 8798640)
- PDE6D is linked to PDE6D
- ARL2 binds RHEB:PDE6D complex (Interaction was found in a M. musculus model.; Binding of ARL2 results in breaking of complex.; PMID 22002721)
- BBS1 binds RAB3IP (PMID 17574030)
- GDP:ARL13B complex => GTP:ARL13B complex (PMID 23150559)
- GTP:ARL13B complex binds INPP5E:PDE6D complex (Binding of ARL13B results in breaking of complex.; PMID 23150559)
- INPP5E:PDE6D complex => INPP5E (PMID 23150559)
- INPP5E:PDE6D complex => PDE6D (PMID 23150559)
- INPP5E binds CEP164 (PMID 23150559)
- DVL3 stimulates [Wnt]
- DVL3 binds CEP164 (PMID 22863007)
- NPHP4:NPHP1 complex binds RPGRIP1L (PMID 21422230, 26982032)
- TMEM237 binds MYO5A (Interaction established in mouse model; PMID 20375344)
- TMEM237 binds MYO6 (Interaction established in mouse model; PMID 20375344)
- TMEM237 binds ARR3 (Interaction established in mouse model; PMID 20375344)
- TMEM237 -| DVL1 (PMID 22152675)
- TMEM237 -| RHOA
- RHOA stimulates [Wnt]
- GDP:RAB8A complex => RAB8A:GTP complex (catalysed by RAB3IP; PMID 30843452)
- RAB8A:GTP complex binds CEP290 (PMID 18694559, 18772192)
- CEP290 binds PCM1 (PMID 18772192, 21266464)
- CEP290 is linked to CEP290 [nucleus]
- PCM1 binds BBS4 (PMID 15107855, 21266464)
- CEP290 [nucleus] stimulates ATF4 [nucleus] (PMID 16682973)
- TMEM216 -| DVL1
- TMEM216 -| RHOA (PMID 20512146)
- TMEM67 -| RHOA (PMID 22121117)
- TMEM67 binds RPGRIP1L (PMID 26982032, 21422230)
- NIN binds PCM1 (PMID 12403812)
- OFD1 binds PCM1 (PMID 21266464)
- OFD1 is linked to OFD1 [nucleus]
- CETN1 binds PCM1 (PMID 12403812)
- MKS1 binds RPGRIP1L (PMID 21422230, 26982032)
- MKS1 binds FLNA (PMID 22121117)
- RAB8A binds AHI1 (PMID 19625297)
- AHI1 binds NPHP1 (Interaction was found in M. musculus.; PMID 21422230, 23532844)
- CC2D2A binds RPGRIP1L (PMID 21422230, 26982032)
- CC2D2A binds CEP290 (PMID 18950740)
- PCNT binds PCM1 (PMID 12403812)
- PCNT binds CCP110 (PMID 18694559, 16760425)
- CCP110 -| CEP290 (PMID 18694559)
- B9D2 binds RPGRIP1L (PMID 21422230, 26982032)
- TCTN1 binds TCTN3 (PMID 21725307)
- TCTN3 stimulates SHH (Interaction was found in M. musculus.; PMID 28800946)
- TCTN2 binds TCTN3 (PMID 21725307)
- B9D1 binds RPGRIP1L (PMID 21422230, 26982032)
- ZNF423 binds CEP290 (PMID 22863007)
- ZNF423 is linked to ZNF423 [nucleus]
- CETN2 binds CCP110 (PMID 16760425)
- Calmodulin binds CCP110 (PMID 16760425)
- NBS:MRE11:RAD50 complex stimulates ATM [nucleus] (PMID 22863007)
- NBS:MRE11:RAD50 complex binds PARP1 [nucleus] (PMID 22863007)
- KAT5 [nucleus] stimulates ATM [nucleus] (PMID 22863007)

Also drawn, without a connecting line: KIAA0586; CEP104; TMEM138; ARMC9; CEP41; CEP120; SUFU; PIBF1; CSPP1; CPLANE1

Genes and proteins (76): TMEM17, TMEM67, TMEM216, KIAA0586, RAB3IP, SUFU, ATF4, CEP97, MYO5A, RHOA, MYO6, ARR3, FLNA, PIBF1, TCTN3, TMEM138, KAT5, PARP1, PCM1, CEP120, PCNT, PDE6B, ATM, NPHP4, SHH, TCTN1, CPLANE1, NIN, CSPP1, TMEM231, ARMC9, ARL13B, CCP110, CEP104, PDE6A, ZNF423, CETN1, CETN2, TMEM237, MRE11, PDE6G, TCTN2, B9D1, RAD50, OFD1, CEP41, NPHP1, AHI1, B9D2, CC2D2A, MKS1, PDE6D, RAB8A, CEP290, CEP164, DVL1, RPGRIP1L, DVL3, BBS4, ARL2, RP2, BBS9, RHEB, BBS5, BBS7, UNC119, ANKS6, NPHP3, MTOR, TTC8, INVS, NEK8, BBS1, BBS2, INPP5E, ARL3

Metabolites: GDP, NBS, GMP, cGMP, Calmodulin, GTP, PtdIns4P, PtdIns(3,4,5)P3, PtdIns(4,5)P2, PtdIns(3,4)P2

Pathway name: Joubert syndrome
Organism: Homo sapiens. WikiPathways WP4656.
Classified as: signaling pathway; ciliated cell; disease pathway; Joubert syndrome

Joubert syndrome (JS) is a rare hereditary disorder that is classified as a ciliopathy, and is caused by mutations occurring in genes essential for the development and proper functioning of primary cellular cilia. These hair-like structures located on the cell membrane are responsible for detecting and relaying external signals to the interior of the cell. The defining JS feature is the molar tooth sign (MTS), which is the particular manner in which a characteristic malformation of midbrain appears in radiological imaging, and which causes delays in both intellectual and motor development. A visual representation of the pathways underlying JS pathogenesis was synthesized, which might provide a more complete understanding of the disease, possibly aiding in better diagnosis and more successful treatment.
Data collection on the genes, pathways and interactions involved was done through a literature search in combination supported by online databases such as OMIM, STRING and GeneMANIA. The pathway was created using PathVisio version 3.3.0. Nodes were annotated using the appropriate Ensembl, ChEBI, or Uniprot-TrEMBL identifiers and standardized MIM notation was used to visualize the interactions between them.

A final pathway containing 88 unique nodes and 71 interactions was created. The pathway highlights three functional or structural areas of the primary cilium that appear to play important roles in JS pathogenesis, namely the basal body or centriole, the transition zone and ciliary trafficking. Furthermore, two specific complexes seem to be of particular interest; the B9 ciliary complex and the centriolar satellite contain eight and three JS-associated protein respectively. Lastly, the ARL13B-PDE6D-INPP5E signaling network ensures the proper functioning of INPP5E, and enzyme that converts lipid ciliary membrane components. All three proteins have been found to be mutated in JS patients.

Linked pathways: Wnt; Phosphoinositides metabolism
Diagram labels: Ciliary trafficking; JS-associated gene product; Non JS-associated gene product; Metabolite; Pathway; Conversion; Legend; Binding; Activation; Catalysis; Inhibition; Ciliary membrane; Links two identical nodes; Transition zone; Axoneme; Basal body / centriole; Nucleus
Notes on components:
- PCM1: Component of the centriolar satellite.
- OFD1: Component of the centriolar satellite.
- CEP290: Component of the centriolar satellite.
References:
- Tsang WY et al. (2006) CP110 cooperates with two calcium-binding proteins to regulate cytokinesis and genome stability. Mol Biol Cell. PMID 16760425
- Gorden NT et al. (2008) CC2D2A is mutated in Joubert syndrome and interacts with the ciliopathy-associated basal body protein CEP290. Am J Hum Genet. PMID 18950740
- Huang L et al. (2011) TMEM237 is mutated in individuals with a Joubert syndrome related disorder and expands the role of the TMEM family at the ciliary transition zone. Am J Hum Genet. PMID 22152675
- . PMID 23793029
- Kisseleva MV et al. (2000) The isolation and characterization of a cDNA encoding phospholipid-specific inositol polyphosphate 5-phosphatase. J Biol Chem. PMID 10764818
- Tsang WY et al. (2008) CP110 suppresses primary cilia formation through its interaction with CEP290, a protein deficient in human ciliary disease. Dev Cell. PMID 18694559
- Lopes CA et al. (2011) Centriolar satellites are assembly points for proteins implicated in human ciliopathies, including oral-facial-digital syndrome 1. J Cell Sci. PMID 21266464
- Garcia-Gonzalo FR et al. (2015) Phosphoinositides Regulate Ciliary Protein Trafficking to Modulate Hedgehog Signaling. Dev Cell. PMID 26305592
- Adams M et al. (2012) A meckelin-filamin A interaction mediates ciliogenesis. Hum Mol Genet. PMID 22121117
- Kim JC et al. (2004) The Bardet-Biedl protein BBS4 targets cargo to the pericentriolar region and is required for microtubule anchoring and cell cycle progression. Nat Genet. PMID 15107855
- Valente EM et al. (2010) Mutations in TMEM216 perturb ciliogenesis and cause Joubert, Meckel and related syndromes. Nat Genet. PMID 20512146
- Florio SK et al. (1996) Solubilization of membrane-bound rod phosphodiesterase by the rod phosphodiesterase recombinant delta subunit. J Biol Chem. PMID 8798640
- Zuniga FI et al. (2010) Deciphering the structure and function of Als2cr4 in the mouse retina. Invest Ophthalmol Vis Sci. PMID 20375344
- Humbert MC et al. (2012) ARL13B, PDE6D, and CEP164 form a functional network for INPP5E ciliary targeting. Proc Natl Acad Sci U S A. PMID 23150559
- Ku MC et al. (2003) Poly(ADP-ribose) polymerase 1 interacts with OAZ and regulates BMP-target genes. Biochem Biophys Res Commun. PMID 14623329
- Nachury MV et al. (2007) A core complex of BBS proteins cooperates with the GTPase Rab8 to promote ciliary membrane biogenesis. Cell. PMID 17574030
- Li C et al. (2016) MKS5 and CEP290 Dependent Assembly Pathway of the Ciliary Transition Zone. PLoS Biol. PMID 26982032
- Cote RH (2004) Characteristics of photoreceptor PDE (PDE6): similarities and differences to PDE5. Int J Impot Res. PMID 15224133
- Chaki M et al. (2012) Exome capture reveals ZNF423 and CEP164 mutations, linking renal ciliopathies to DNA damage response signaling. Cell. PMID 22863007
- Sayer JA et al. (2006) The centrosomal protein nephrocystin-6 is mutated in Joubert syndrome and activates transcription factor ATF4. Nat Genet. PMID 16682973
- Hanzal-Bayer M et al. (2002) The complex of Arl2-GTP and PDE delta: from structure to function. EMBO J. PMID 11980706
- Tong SJ et al. (2019) Guanine nucleotide exchange factors activate Rab8a for Toll-like receptor signalling. Small GTPases. PMID 30843452
- Wright KJ et al. (2011) An ARL3-UNC119-RP2 GTPase cycle targets myristoylated NPHP3to the primary cilium. Genes Dev. PMID 22085962
- Sato T et al. (2008) Characterization of the Rheb-mTOR signaling pathway in mammalian cells: constitutive active mutants of Rheb and mTOR. Methods Enzymol. PMID 18413257
- Dammermann A et al. (2002) Assembly of centrosomal proteins and microtubule organization depends on PCM-1. J Cell Biol. PMID 12403812
- Chih B et al. (2011) A ciliopathy complex at the transition zone protects the cilia as a privileged membrane domain. Nat Cell Biol. PMID 22179047
- Hsiao YC et al. (2009) Ahi1, whose human ortholog is mutated in Joubert syndrome, is required for Rab8a localization, ciliogenesis and vesicle trafficking. Hum Mol Genet. PMID 19625297
- Garcia-Gonzalo FR et al. (2011) A transition zone complex regulates mammalian ciliogenesis and ciliary membrane composition. Nat Genet. PMID 21725307
- Veltel S et al. (2008) The retinitis pigmentosa 2 gene product is a GTPase-activating protein for Arf-like 3. Nat Struct Mol Biol. PMID 18376416
- Kim J et al. (2008) CEP290 interacts with the centriolar satellite component PCM-1 and is required for Rab8 localization to the primary cilium. Hum Mol Genet. PMID 18772192
- Bergmann C et al. (2008) Loss of nephrocystin-3 function can cause embryonic lethality, Meckel-Gruber-like syndrome, situs inversus, and renal-hepatic-pancreatic dysplasia. Am J Hum Genet. PMID 18371931
- Ismail SA et al. (2011) Arl2-GTP and Arl3-GTP regulate a GDI-like transport system for farnesylated cargo. Nat Chem Biol. PMID 22002721
- Wang C et al. (2017) Three Tctn proteins are functionally conserved in the regulation of neural tube patterning and Gli3 processing but not ciliogenesis and Hedgehog signaling in the mouse. Dev Biol. PMID 28800946
- Tuz K et al. (2013) The Joubert syndrome-associated missense mutation (V443D) in the Abelson-helper integration site 1 (AHI1) protein alters its localization and protein-protein interactions. J Biol Chem. PMID 23532844
- Williams CL et al. (2011) MKS and NPHP modules cooperate to establish basal body/transition zone membrane associations and ciliary gate function during ciliogenesis. J Cell Biol. PMID 21422230
- Kong AM et al. (2000) Cloning and characterization of a 72-kDa inositol-polyphosphate 5-phosphatase localized to the Golgi network. J Biol Chem. PMID 10806194